indole-3-acetate biosynthesis V (bacteria and fungi)

Source: MetaCyc pathway diagram

Identifier: PWY-5026

Processes:
1. 2 H2O + (indole-3-yl)acetonitrile => ammonium + (indol-3-yl)acetate
   catalysed by: rylacetonitrilase, (inhibited by Ag+, Hg2+, p-chloromercuribenzoate, Cu2+); Nit2; Nit1; Nit3
